MNXR152913: O-acetyl-L-homoserine acetate-lyase (L-homocysteine forming)

Reaction: thiosulfate + O-acetyl-L-homoserine + Thioredoxin = L-homocysteine + 2 H(+) + acetate + sulfite + Thioredoxin disulfide
Mass and charge balanced.
Compounds:
- thiosulfate (MNXM1094289; chebi:33542), HO3S2, charge -1, SMILES [H]SS(=O)(=O)[O-]
- O-acetyl-L-homoserine (MNXM1371312; chebi:57716), C6H11NO4, charge 0, SMILES CC(=O)OCC[C@H]([NH3+])C(=O)[O-]
- Thioredoxin (MNXM741334; keggC:C00342), C10H14N4O4S2*4, charge 0, SMILES [*]N[C@@H](CS)C(=O)N[C@@H]([*])C(=O)N[C@@H]([*])C(=O)N[C@@H](CS)C([*])=O
- L-homocysteine (MNXM123; chebi:58199), C4H9NO2S, charge 0, SMILES [NH3+][C@@H](CCS)C(=O)[O-]
- H(+) (MNXM1; mnx:PROTON), H, charge 1, SMILES [H+]
- acetate (MNXM26; chebi:30089), C2H3O2, charge -1, SMILES CC(=O)[O-]
- sulfite (MNXM726339; chebi:17359), O3S, charge -2, SMILES O=S([O-])[O-]
- Thioredoxin disulfide (MNXM729077; keggC:C00343), C10H12N4O4S2*4, charge 0, SMILES [*]N[C@H]1CSSC[C@@H](C([*])=O)NC(=O)[C@H]([*])NC(=O)[C@H]([*])NC1=O

The same reaction in each source database:
- KEGG R02026 (O-acetyl-L-homoserine acetate-lyase (L-homocysteine forming)): O-Acetyl-L-homoserine + Thiosulfate + Thioredoxin + H+ <=> L-Homocysteine + Sulfite + Thioredoxin disulfide + Acetate
